Reaction: an S-acylglutathione (MNXM4816) + H2O (WATER) = glutathione (MNXM490899) + Carboxylate (MNXM739615)
Not balanced or not checked.

The same reaction in each source database:
- KEGG: S-Acylglutathione + H2O <=> Carboxylate + Glutathione

Names: S-acylglutathione hydrolase; glutathione thiolesterase
EC numbers: 3.1.2.7 (glutathione thiolesterase)
Source identifiers: KEGG R00547
MetaNetX MNXR146968
